Relations between molecules in a Homo sapiens pathway from HumanCyc.
The pairs below are inferred automatically from reactions and complexes. Any citations are for those, not for the pair itself.

AMDHD1 catalyses a step that precedes the step catalysed by FTCD [PMID 7901203, 10773664, 12815595, 15221005].
HAL catalyses a step that precedes the step catalysed by UROC1 [PMID 8530107, 15221005, 15806399, 19304569].
UROC1 catalyses a step that precedes the step catalysed by AMDHD1 [PMID 15221005, 19304569].
4-Imidazolone-5-propanoate(1-) is consumed under control of AMDHD1.
trans-urocanate is consumed under control of UROC1 [PMID 19304569].
Each of tetrahydrofolyl-poly(glutamic acid) macromolecule, N-formimidoyl-L-glutamate(1-) is consumed under control of FTCD [PMID 12815595].
5-formimidoyltetrahydrofolate(2-) is consumed under control of FTCD [PMID 12815595, 14697341].
L-histidine zwitterion is consumed under control of HAL [PMID 8530107].
4-Imidazolone-5-propanoate(1-) is used to produce N-formimidoyl-L-glutamate(1-).
trans-urocanate is used to produce 4-Imidazolone-5-propanoate(1-).
Each of tetrahydrofolyl-poly(glutamic acid) macromolecule, N-formimidoyl-L-glutamate(1-) is used to produce 5-formimidoyltetrahydrofolate(2-), L-glutamate(1-).
5-formimidoyltetrahydrofolate(2-) is used to produce ammonium [PMID 14697341].
L-histidine zwitterion is used to produce ammonium, trans-urocanate.
AMDHD1 controls production of N-formimidoyl-L-glutamate(1-).
FTCD controls production of ammonium [PMID 12815595, 14697341]; L-glutamate(1-) [PMID 7901203, 10773664, 12815595]; 5-formimidoyltetrahydrofolate(2-) [PMID 12815595].
HAL controls production of trans-urocanate [PMID 8530107]; ammonium [PMID 8530107, 15806399].
UROC1 controls production of 4-Imidazolone-5-propanoate(1-) [PMID 19304569].
tetrahydrofolyl-poly(glutamic acid) macromolecule reacts with N-formimidoyl-L-glutamate(1-).

Genes (4): AMDHD1, FTCD, HAL, UROC1
Small molecules (8): 4-Imidazolone-5-propanoate(1-); 5-formimidoyltetrahydrofolate(2-); L-glutamate(1-); L-histidine zwitterion; N-formimidoyl-L-glutamate(1-); ammonium; tetrahydrofolyl-poly(glutamic acid) macromolecule; trans-urocanate

Pathway: L-histidine degradation